Erlotinib Hydrochloride
organism not stated, Comparative Toxicogenomics Database, MeSH D000069347

Erlotinib Hydrochloride binds to protein:
- EGFR (PMID 22048644)

Erlotinib Hydrochloride results in decreased activity of protein:
- EGFR (PMID 16891461)

Interactions in context:
- ABT-737 inhibits the reaction [BCL2 protein results in decreased susceptibility to Erlotinib Hydrochloride] (PMID 23894143)
- BCL2 protein results in decreased susceptibility to Erlotinib Hydrochloride (PMID 23894143)
- ABT-737 inhibits the reaction [BCL2L2 protein results in decreased susceptibility to Erlotinib Hydrochloride] (PMID 23894143)
- BCL2L2 protein results in decreased susceptibility to Erlotinib Hydrochloride (PMID 23894143)
- Acetylcysteine affects the reaction [[CYP3A4 protein co-treated with NADP] results in increased metabolism of Erlotinib Hydrochloride] (PMID 21395287)
- [CYP3A4 protein co-treated with NADP] results in increased metabolism of Erlotinib Hydrochloride (PMID 21395287)
